2,7-Anhydro-alpha-N-acetylneuraminic acid
KEGG compound C04521

Properties
* Formula: C11H17NO8
* Exact mass: 291.0954
* Mol weight: 291.2546

Cross-references
* PubChem: 7133
* ChEBI: 181917 28695
* NIKKAJI: J384.431E
